MNXR202004: reaction in the MetaNetX namespace

Reaction: aeruginascin + H(+) + ADP = 4-hydroxy-N,N,N-trimethyltryptamine + ATP
Mass and charge balanced.
Compounds:
- aeruginascin (MNXM1100390; chebi:193060), C13H18N2O4P, charge -1, SMILES C[N+](C)(C)CCC1=CNC2=C1C(OP(=O)([O-])[O-])=CC=C2
- H(+) (MNXM1; mnx:PROTON), H, charge 1, SMILES [H+]
- ADP (MNXM40333; chebi:456216), C10H12N5O10P2, charge -3, SMILES NC1=NC=NC2=C1N=CN2[C@@H]1O[C@H](COP(=O)([O-])OP(=O)([O-])[O-])[C@@H](O)[C@H]1O
- 4-hydroxy-N,N,N-trimethyltryptamine (MNXM1378070; chebi:193061), C13H19N2O, charge 1, SMILES C[N+](C)(C)CCC1=CNC2=C1C(O)=CC=C2
- ATP (MNXM3; chebi:30616), C10H12N5O13P3, charge -4, SMILES NC1=NC=NC2=C1N=CN2[C@@H]1O[C@H](COP(=O)([O-])OP(=O)([O-])OP(=O)([O-])[O-])[C@@H](O)[C@H]1O

The same reaction in each source database:
- Rhea 73907: 4-hydroxy-N,N,N-trimethyltryptamine + ATP = aeruginascin + ADP + H(+)
